bergamottin
Rattus norvegicus, Comparative Toxicogenomics Database, MeSH C068337

Bergamottin results in increased activity of protein:
- Ahr (PMID 15670584)

Bergamottin results in increased expression of mRNA:
- Cyp1a1 (PMID 15670584)

Interactions in context:
- bergamottin results in increased expression of and results in decreased activity of CYP1A1 protein (PMID 15670584)
